Ortholog: multimerin
KEGG ortholog K24247
Symbol: MMRN

## Functional classification
* KEGG Orthology (KO) > Brite Hierarchies > Protein families: signaling and cellular processes > Domain-containing proteins not elsewhere classified
* Domain-containing proteins not elsewhere classified > C1q domain-containing proteins > Emilin / mutimerin group proteins

## Genes in model organisms
* Homo sapiens (human): MMRN1, MMRN2
* Mus musculus (house mouse): Mmrn2, Mmrn1
* Rattus norvegicus (rat): Mmrn2, Mmrn1
* Danio rerio (zebrafish): mmrn2a, mmrn2b

## References
* Hayward CP et al. The cDNA sequence of human endothelial cell multimerin. A unique protein with RGDS, coiled-coil, and epidermal growth factor-like domains and a carboxyl terminus similar to the globular domain of complement C1q and collagens type VIII and X. J Biol Chem 270:18246-51 (1995) PMID:7629143
